Compound: Precorrin 2
KEGG compound C02463
Also called: Dihydrosirohydrochlorin

Properties
Formula: C42H48N4O16
Exact mass: 864.3065
Mol weight: 864.85

Reactions
2 S-Adenosyl-L-methionine + Uroporphyrinogen III <=> 2 S-Adenosyl-L-homocysteine + Precorrin 2 (R03194, EC 2.1.1.107)
Precorrin 2 + NAD+ <=> Sirohydrochlorin + NADH + H+ (R03947, EC 1.3.1.76)
S-Adenosyl-L-methionine + Precorrin 2 <=> S-Adenosyl-L-homocysteine + Precorrin 3A + H+ (R03948, EC 2.1.1.130)
S-Adenosyl-L-methionine + Precorrin 1 <=> S-Adenosyl-L-homocysteine + Precorrin 2 (R07238, EC 2.1.1.107)

Pathways
Porphyrin metabolism (map00860)
Metabolic pathways (map01100)
Biosynthesis of secondary metabolites (map01110)
Microbial metabolism in diverse environments (map01120)
Biosynthesis of cofactors (map01240)

Modules
Siroheme biosynthesis, glutamyl-tRNA => siroheme (M00846)
Cobalamin biosynthesis, anaerobic, uroporphyrinogen III => sirohydrochlorin => cobyrinate a,c-diamide (M00924)
Cobalamin biosynthesis, aerobic, uroporphyrinogen III => precorrin 2 => cobyrinate a,c-diamide (M00925)

Cross-references
CAS: 82542-92-5
PubChem: 5480
ChEBI: 50602
KNApSAcK: C00007375
J-GLOBAL: J966.387H
